MetaCyc pathway: methylphosphonate degradation II

6 reactions in ModelSEED biochemistry, ordered through shared intermediates.

1. rxn26456 | RXN0-6732.c | ATP + MePn => Adenine + RPnTP | EC 2.7.8.37
2. rxn26457 | RXN0-6733.c | H2O + RPnTP => PPi + H+ + PRPn | EC 3.6.1.63; dG'0 -9.9 +/- 1.5 kcal/mol (dGPredictor)
3. rxn26459 | RXN0-6734.c | S-Adenosyl-L-methionine + H+ + PRPn <=> L-Methionine + Methane + 5'-Deoxyadenosine + 5-phospho-alpha-D-ribosyl 1,2-cyclic phosphate
4. rxn41058 | unnamed reaction | H2O + 5-phospho-alpha-D-ribosyl 1,2-cyclic phosphate => H+ + D-ribofuranose 2,5-bisphosphate | EC 3.1.4.57
5. rxn47252 | unnamed reaction | H2O + D-ribofuranose 2,5-bisphosphate => Phosphate + ribose-5-phosphate | dG'0 -3.8 +/- 0.6 kcal/mol (eQuilibrator)
6. rxn43120 | unnamed reaction | S-Adenosyl-L-methionine + PRPn + Donor-H2 <=> L-Methionine + H+ + Methane + 5'-Deoxyadenosine + Acceptor + 5-phospho-alpha-D-ribosyl 1,2-cyclic phosphate

Classes: Methylphosphonate Degradation; Phosphorus Compound Metabolism; Inorganic Nutrient Metabolism; Degradation/Utilization/Assimilation